Organism: Arabidopsis thaliana
Source: AraCyc 15.0

Steps:
1. geranylgeranyl diphosphate => (-)-ent-copalyl diphosphate (EC 5.5.1.13)
   enzyme: ent-copalyl diphosphate synthase, encoded by CPS (AT4G02780.1); evidence: experimental, PMID 7994182
2. (-)-ent-copalyl diphosphate => diphosphate + ent-kaurene (EC 4.2.3.19)
   enzyme: gibberellin 20-oxidase, encoded by GA20ox5 (AT1G44090.1)
   enzyme: ent-kaurene synthase, encoded by KS1 (AT1G79460.1); evidence: experimental, PMID 9536043

Genes (3): GA1, GA20OX5, GA2

Pathway name: ent-kaurene biosynthesis I

Identifier: PWY-5032
Pathway class: Gibberellin and Gibberellin Precursor Biosynthesis
Linked pathways: ent-kaurene -> GA12 biosynthesis
Evidence: experimental

Summary:
General information: The biosynthesis of ent-kaurene represents the first committed step in the biosynthesis of gibberellins in the terpenoid biosynthesis. As diterpenoids, gibberellins are synthesized from the geranylgeranyl diphosphate (GGPP), which is also an essential precursor in the biosynthesis of several isoprenoids necessary for plant growth and development such as carotenoids, prenyl quinines, chlorophylls and formation of geranygeranylated proteins. GGPP synthase catalyzes the condensation of IPP (originating, in plants, from the plastidic methylerythritol phosphate pathway I) with an allylic prenyl diphosphate FPP to give GGPP. Cyclization of the linear GGPP to the tetracyclic ent-kaurene occurs in two steps; first GGPP is converted to the bicyclic compound ent-copalyl diphosphate by an enzyme called copalyl diphosphate synthase (CPS) which is then converted to ent-kaurene by an ent-kaurene synthase (KS). In Arabidopsis, these enzymes have been shown to be localized in plastids. In the fungi Gibberella fujikuroi and Phaeosphaeria spp. CPS and KS activities reside in the same protein, albeit in separate catalytic sites [PMID 9268298, 10644675, 10803977]. In plants, however, both activities are carried by two separate enzymes. In Arabidopsis CPS transcripts are present in much lower quantities than those of KS transcripts, indicating that CPS may act as a bottle-neck regulator functioning as a branch point in terpenoid biosynthesis, and committing to the synthesis of ent-kaurenoids and GAs.
